Xylan degradation in Paecilomyces variotii (Byssochlamys spectabilis)

Class: Glycan degradation

Member: Endo-1,4-beta-xylanase, UniProt P81536, EC 3.2.1.8
  Endohydrolysis of (1->4)-beta-D-xylosidic linkages in xylans.
